RHEA:21012: poly(ribitol-phosphate) alpha-N-acetylglucosaminyltransferase

Enzyme classification: EC 2.4.1.70, poly(ribitol-phosphate) alpha-N-acetylglucosaminyltransferase
Equation: 4-O-[(D-ribitylphospho)(n)-di{(2R)-glycerylphospho}]-N-acetyl-beta-D-mannosaminyl-(1->4)-N-acetyl-alpha-D-glucosaminyl di-trans,octa-cis-undecaprenyl diphosphate + n UDP-N-acetyl-alpha-D-glucosamine = 4-O-([2-N-acetyl-alpha-D-glucosaminyl-1-D-ribitylphospho](n)-di{[2R]-1-glycerylphospho})-N-acetyl-beta-D-mannosaminyl-(1->4)-N-acetyl-alpha-D-glucosaminyl di-trans,octa-cis-undecaprenyl diphosphate + n UDP + n H(+)
Left side:
- 4-O-[(D-ribitylphospho)(n)-di{(2R)-glycerylphospho}]-N-acetyl-beta-D-mannosaminyl-(1->4)-N-acetyl-alpha-D-glucosaminyl di-trans,octa-cis-undecaprenyl diphosphate: POLYMER:12840; formula C77H128N2O27P4(C5H10O7P)n, charge (-4)(-1)n; polymer of CHEBI:133896
- n x UDP-N-acetyl-alpha-D-glucosamine [UDP-N-acetyl-α-D-glucosamine(2−)]: CHEBI:57705; formula C17H25N3O17P2, charge -2; SMILES CC(=O)N[C@H]1[C@@H](OP(=O)([O-])OP(=O)([O-])OC[C@H]2O[C@@H](n3ccc(=O)[nH]c3=O)[C@H](O)[C@@H]2O)O[C@H](CO)[C@@H](O)[C@@H]1O
Right side:
- 4-O-([2-N-acetyl-alpha-D-glucosaminyl-1-D-ribitylphospho](n)-di{[2R]-1-glycerylphospho})-N-acetyl-beta-D-mannosaminyl-(1->4)-N-acetyl-alpha-D-glucosaminyl di-trans,octa-cis-undecaprenyl diphosphate: POLYMER:14256; formula C77H128N2O27P4(C13H23NO12P)n, charge (-4)(-1)n; polymer of CHEBI:139145
- n x UDP [UDP(3−)]: CHEBI:58223; formula C9H11N2O12P2, charge -3; SMILES O=c1ccn([C@@H]2O[C@H](COP(=O)([O-])OP(=O)([O-])[O-])[C@@H](O)[C@H]2O)c(=O)[nH]1
- n x H(+) [hydron]: CHEBI:15378; formula H, charge 1; SMILES [H+]
Status: approved, chemically balanced.
Gene Ontology function: GO:0047269 poly(ribitol-phosphate) N-acetylglucosaminyltransferase activity
Cross-references: MetaCyc 2.4.1.53-RXN; KEGG R02717; KEGG R06182

Enzymes curated in Swiss-Prot (1 proteins, 1 organisms):
- Staphylococcus aureus (strain COL): tarM, Poly(ribitol-phosphate) alpha-N-acetylglucosaminyltransferase (A0A0H2WWV6; experimental; PMID:20185825, PMID:25624472, PMID:25697358)

Literature: PMID:25697358, PMID:25624472, PMID:20185825
